An enzyme

Reaction:
- (13E)-8alpha-hydroxylabd-13-en-15-yl diphosphate = geranylgeranyl diphosphate + H2O

Reactions in KEGG:
- Copal-8-ol diphosphate <=> Geranylgeranyl diphosphate + H2O (R09967)

Substrates:
- (13E)-8alpha-hydroxylabd-13-en-15-yl diphosphate

Products:
- geranylgeranyl diphosphate; H2O

Pathways:
- Diterpenoid biosynthesis (map00904)
- Biosynthesis of secondary metabolites (map01110)

Name of this enzyme: copal-8-ol diphosphate hydratase
EC 4.2.1.133
Class: Lyases > Carbon-oxygen lyases > Hydro-lyases
Systematic name: geranylgeranyl-diphosphate hydro-lyase [(13E)-8alpha-hydroxylabd-13-en-15-yl diphosphate-forming]
Also called: CcCLS

Comment:
- Requires Mg2+. The enzyme was characterized from the plant Cistus creticus subsp. creticus.

Orthologs:
- copal-8-ol diphosphate hydratase / cis-abienol synthase (CAS, K20518)
- copal-8-ol diphosphate hydratase (CLS, K20516)

History:
- EC 4.2.1.133 created 2012

References:
- Falara V et al. A copal-8-ol diphosphate synthase from the angiosperm Cistus creticus subsp. creticus is a putative key enzyme for the formation of pharmacologically active, oxygen-containing labdane-type diterpenes. Plant Physiol 154:301-10 (2010) PMID:20595348
